# SARS coronavirus non-structural protein 3
KEGG ortholog K25013
Symbol: nsp3
EC: 3.4.19.12

[Pathways]
Viral genome structure (map03230)
Viral replication (map03240)
Virion - Coronavirus (map03262)
Coronavirus disease - COVID-19 (map05171)

[Networks]
SARS coronavirus 2 (SARS-CoV-2) (nt06171)
RLR signaling (nt06519)
SARS-CoV-2 nsp3 to MDA5-IRF7/3 signaling pathway (N01309)
SARS-CoV-2 nsp3 to RIG-I-IRF7/3 signaling pathway (N01320)

[Functional classification]
KEGG Orthology (KO) > Brite Hierarchies > Protein families: metabolism > Peptidases and inhibitors
KEGG Orthology (KO) > Brite Hierarchies > Viral protein families > Viral proteins
Enzymes > 3. Hydrolases > 3.4  Acting on peptide bonds (peptidases) > 3.4.19  Omega peptidases > 3.4.19.12  ubiquitinyl hydrolase 1
Peptidases and inhibitors > Cysteine peptidases > Family C16
Viral proteins > +ssRNA viruses > Coronavirus

[Cross-references]
GO: 0004843

[References]
Yoshimoto FK. The Proteins of Severe Acute Respiratory Syndrome Coronavirus-2 (SARS CoV-2 or n-COV19), the Cause of COVID-19. Protein J 39:198-216 (2020) doi:10.1007/s10930-020-09901-4
